Pathway figure: Biological functions of IL-32 in inflammatory tumors
Paper: Interleukin-32: Frenemy in cancer?. Sora Han, et al. BMB Rep. 2019 Mar;52(3):165-174. PMC6476484, Fig. 1
Candidate Homo sapiens genes, from OCR of the figure and alias matching: MMP9, MMP2, CCL21, CXCL2

Caption: Biological functions of IL-32 in inflammatory tumors. Different colors indicate each cancer type and cancer type specific signaling pathway. AOM: azoxymethane, ROS: reactive oxygen species, JNK: c-Jun N-terminal kinases, NF-κB: nuclear factor kappa B, TIMP: tissue inhibitors of metalloproteinase, MMP: matrix metalloproteinase, H. pylori: Helicobacter pylori, cagPAI: cytotoxin-associated gene pathogenicity island, HBV: hepatitis B virus, HCV: hepatitis C virus, VEGF: vascular endothelial growth factor, CXCL: C-X-C motif chemokine, CCL: C-C motif chemokine ligands, TNF-α: tumor necrosis factor α, PI3K: phosphoinositide 3-kinase, AP-1: activated protein 1.
